A drug

[Properties]
- Formula: C6440H9966N1722O2008S38
- Exact mass: 144770.0050
- Mol weight: 144858.91
- Type: Peptide Monoclonal antibody
- Sequence: (Heavy chain) EVQLVESGGG LVQPGGSLRL SCAASGFTFS SYDIHWVRQA TGKGLEWVSA IGPAGDTYYP GSVKGRFTIS RENAKNSLYL QMNSLRAGDT AVYYCARGLI TFGGLIAPFD YWGQGTLVTV SSASTKGPSV FPLAPSSKST SGGTAALGCL VKDYFPEPVT VSWNSGALTS GVHTFPAVLQ SSGLYSLSSV VTVPSSSLGT QTYICNVNHK PSNTKVDKKV EPKSCDKTHT CPPCPAPELL GGPSVFLFPP KPKDTLMISR TPEVTCVVVD VSHEDPEVKF NWYVDGVEVH NAKTKPREEQ YNSTYRVVSV LTVLHQDWLN GKEYKCKVSN KALPAPIEKT ISKAKGQPRE PQVYTLPPSR DELTKNQVSL TCLVKGFYPS DIAVEWESNG QPENNYKTTP PVLDSDGSFF LYSKLTVDKS RWQQGNVFSC SVMHEALHNH YTQKSLSLSP GK (Light chain) EIVLTQSPGT LSLSPGERAT LSCRASQSVS STYLAWYQQK PGQAPRLLIY GASSRATGIP DRFSGSGSGT DFTLTISRLE PEDFAVYYCQ HYDNSQTFGQ GTKVEIKRTV AAPSVFIFPP SDEQLKSGTA SVVCLLNNFY PREAKVQWKV DNALQSGNSQ ESVTEQDSKD STYSLSSTLT LSKADYEKHK VYACEVTHQG LSSPVTKSFN RGEC (Disulfide bridge: H22-H95, H149-H205, H225-L214, H231-H'231, H234-H'234, H266-H326, H372-H430, H'22-H'95, H'149-H'205, H'225-L'214, H'266-H'326, H'372-H'430, L23-L89, L134-L194, L'23-L'89, L'134-L'194)

[Efficacy]
- Antineoplastic, Angiogenesis inhibitor

[Targets]
- ANGPT2

[Pathways of the targets]
- HIF-1 signaling pathway (hsa04066)
- PI3K-Akt signaling pathway (hsa04151)

Name of this drug: Nesvacumab (USAN/INN)
KEGG drug D10395

[Classification]
- Target-based classification of drugs > Signaling molecules and receptors > Cytokines > Growth factors (RTK-binding) > ANGPT2

[Cross-references]
- CAS: 1296818-77-3
- PubChem: 172232488
